Regulon: PhhR regulon
Species: Pseudomonas aeruginosa PAO1
Database: RegPrecise 3
Biological process: Aromatic amino acid metabolism
Effector: Tyrosine; Phenylalanine
Regulator family: TyrR
Regulator locus tag: PA0873
Regulog: PhhR - Pseudomonadaceae
Regulator type: Transcription factor
Regulation mode: activator (repressor)
Size: 5 genes in 3 operons
Method: comparative genomics reconstruction; positions are relative to the first gene's start codon

Regulated operons:
- hpd. Sites: CTGTAAAGATAACTTTACGA at -212 (score 5.6); GCGTAAGGAATAGTTGCCAG at -161 (score 4.4). Genes: hpd (PA0865): 4-hydroxyphenylpyruvate dioxygenase (EC 1.13.11.27).
- phhR. Sites: TCGTAAAGTTTTCCTTACGA at -159 (score 5.5); CTGTCACATATTCTTGACGG at -86 (score 5.2). Genes: phhR (PA0873): Phenylalanine degradation transcriptional activator, TyrR family.
- phhA-phhB-phhC. Sites: CCGTCAAGAATATGTGACAG at -217 (score 5.2); TCGTAAGGAAAACTTTACGA at -144 (score 5.5). Genes: phhA (PA0872): Phenylalanine-4-hydroxylase (EC 1.14.16.1); phhB (PA0871): Pterin-4-alpha-carbinolamine dehydratase (EC 4.2.1.96); phhC (PA0870): Aromatic-amino-acid aminotransferase (EC 2.6.1.57).
